MIBiG BGC0002124: SF2487

Organism: Actinomadura verrucosospora  (NCBI taxon 46165)
Biosynthetic class: PKS, Type I
Locus: CP053892.1, positions 2037887-2164555. Evidence linking the locus to the compound: Knock-out studies [doi:10.17863/CAM.45762]; Knock-out studies [doi:10.1371/journal.pone.0239054]
Annotation: completeness complete, quality questionable.

Compounds
- SF2487: C42H68O12, 764.4700 Da; SMILES C=C1OC(O)C(C(O)C(OC)C2C(/C=C(\CO)C3CCC(C)C(/C(C)=C/CC4OC(C)(C5CCC(C(O)CC)O5)CC4C)O3)CC(C)C(O)C2CO)C1=O; bioactivity: Antiviral; structure evidence: NMR [doi:10.7164/antibiotics.43.259]; Mass spectrometry [doi:10.7164/antibiotics.43.259]; X-ray crystallography [doi:10.7164/antibiotics.43.259]; Chemical derivatisation [doi:10.7164/antibiotics.43.259]; database ids pubchem:6913170, npatlas:NPA032784

Genes, in cluster order
- ACTIVE_1764 (QKG20128.1; 333 aa, - strand): regulatory protein
- ACTIVE_1765 (QKG20129.1; 387 aa, - strand): membrane transporter. predicted role: transport
- ACTIVE_1766 (QKG20130.1; 602 aa, - strand): peptidase S9, prolyl oligopeptidase active site region. predicted role: biosynthetic, additional; domains Peptidase_S9
- ACTIVE_1767 (QKG20131.1; 310 aa, - strand): transcriptional regulator TrmB
- ACTIVE_1768 (QKG20132.1; 168 aa, + strand): response regulator receiver/SARP domain-containing protein
- ACTIVE_1769 (QKG20133.1; 156 aa, + strand): hypothetical protein
- ACTIVE_1770 (QKG20134.1; 83 aa, + strand): transposase for IS112
- ACTIVE_1771 (QKG20135.1; 26 aa, - strand): hypothetical protein
- madAII (ACTIVE_1772, QKG20136.1; 3978 aa, - strand): type I polyketide synthase. predicted role: biosynthetic; domain order PKS_Docking_Nterm - PKS_KS(Modular-KS) - PKS_AT - PKS_DH - PKS_KR - PKS_PP - PKS_KS(Modular-KS) - PKS_AT - PKS_DH - PKS_ER - PKS_KR - ACP - PKS_Docking_Cterm
- mad31 (ACTIVE_1773, QKG20137.1; 186 aa, - strand): tetrahydropyran 4+2 cyclase
- mad30 (ACTIVE_1774, QKG20138.1; 400 aa, + strand): cytochrome P450. predicted role: biosynthetic, additional; domains p450; EC 1.14.-.-
- mad29 (ACTIVE_1775, QKG20139.1; 386 aa, - strand): cytochrome P450. predicted role: biosynthetic, additional; domains p450
- madB (ACTIVE_1776, QKG20140.1; 132 aa, - strand): epoxide hydrolase
- mad27 (ACTIVE_1777, QKG20141.1; 180 aa, - strand): MarR family transcriptional regulator
- mad26 (ACTIVE_1778, QKG20142.1; 312 aa, + strand): ABC transporter ATP-binding protein. predicted role: transport
- mad25 (ACTIVE_1779, QKG20143.1; 535 aa, + strand): ABC transporter permease
- madAIII (ACTIVE_1780, QKG20144.1; 1819 aa, + strand): type I polyketide synthase. predicted role: biosynthetic; domain order PKS_KS(Modular-KS) - PKS_AT - PKS_DH - PKS_KR - PKS_PP - PKS_Docking_Cterm
- madAIV (ACTIVE_1781, QKG20145.1; 3343 aa, + strand): type I polyketide synthase. predicted role: biosynthetic; domain order PKS_Docking_Nterm - PKS_KS(Modular-KS) - PKS_AT - PKS_DH - PKS_KR - PKS_PP - PKS_KS(Modular-KS) - PKS_AT - PKS_KR - ACP - PKS_Docking_Cterm
- madAV (ACTIVE_1783, QKG20146.1; 5670 aa, + strand): Type I polyketide synthase. predicted role: biosynthetic; domain order PKS_Docking_Nterm - PKS_KS(Modular-KS) - PKS_AT - PKS_DH - PKS_ER - PKS_KR - ACP - PKS_KS(Modular-KS) - PKS_AT - PKS_DH - PKS_KR - ACP - PKS_KS(Modular-KS) - PKS_AT - PKS_DH - PKS_KR - PKS_PP - PKS_Docking_Cterm
- madAVI (ACTIVE_1784, QKG20147.1; 5623 aa, + strand): type I polyketide synthase. predicted role: biosynthetic; domain order PKS_KS(Modular-KS) - PKS_AT - PKS_DH - PKS_ER - PKS_KR - ACP - PKS_KS(Modular-KS) - PKS_AT - PKS_DH - PKS_KR - PKS_PP - PKS_KS(Modular-KS) - PKS_AT - PKS_DH - PKS_KR - ACP - PKS_Docking_Cterm
- mad20 (ACTIVE_1785, QKG20148.1; 273 aa, + strand): Hypothetical protein
- madC (ACTIVE_1786, QKG20149.1; 472 aa, - strand): Epoxidase. predicted role: biosynthetic, additional
- mad18 (ACTIVE_1787, QKG20150.1; 383 aa, - strand): dehydratase
- mad17 (ACTIVE_1788, QKG20151.1; 281 aa, - strand): Acyltransferase
- mad16 (ACTIVE_1789, QKG20152.1; 342 aa, - strand): 3-oxoacyl-ACP synthase. predicted role: biosynthetic, additional; domains fabH
- mad15 (ACTIVE_1790, QKG20153.1; 226 aa, - strand): SAM-dependent methyltransferase. predicted role: biosynthetic, additional; domains Methyltransf_3
- mad14 (ACTIVE_1791, QKG20154.1; 375 aa, - strand): glyceryl transferase. predicted role: biosynthetic, additional; domain order FkbH
- mad13 (ACTIVE_1792, QKG20155.1; 362 aa, - strand): 2-hydroxy-3-oxopropionyl-S-ACP dehydrogenase. predicted role: biosynthetic, additional; domains Acyl-CoA_dh_N, Acyl-CoA_dh_M, Acyl-CoA_dh_1
- mad12 (ACTIVE_1793, QKG20156.1; 78 aa, - strand): acyl-carrier protein. predicted role: biosynthetic, additional; domain order PP-binding
- mad11 (ACTIVE_1794, QKG20157.1; 288 aa, - strand): 3-hydroxyacyl-CoA dehydrogenase. predicted role: biosynthetic, additional
- mad10 (ACTIVE_1795, QKG20158.1; 467 aa, - strand): cyclohexane 4+2 cyclase. predicted role: biosynthetic, additional
- madAVII (ACTIVE_1796, QKG20159.1; 1588 aa, - strand): type I polyketide synthase. predicted role: biosynthetic; domain order PKS_Docking_Nterm - PKS_KS(Modular-KS) - PKS_AT - PKS_KR - PKS_PP
- mad8 (ACTIVE_1797, QKG20160.1; 75 aa, - strand): acyl carrier protein. predicted role: biosynthetic, additional; domain order PP-binding
- mad7 (ACTIVE_1798, QKG20161.1; 642 aa, - strand): glyceryl-S-ACP synthase. predicted role: biosynthetic, additional; domain order FkbH
- mad6 (ACTIVE_1799, QKG20162.1; 256 aa, - strand): type II Thioesterase. predicted role: biosynthetic, additional; domain order Thioesterase; EC 3.1.2.14
- madAI (ACTIVE_1800, QKG20163.1; 4869 aa, - strand): type I polyketide synthase. predicted role: biosynthetic; domain order PKS_KS(Hybrid-KS) - PKS_AT - ACP - PKS_KS(Modular-KS) - PKS_AT - PKS_DH - PKS_KR - ACP - PKS_KS(Modular-KS) - PKS_AT - PKS_DH - PKS_ER - PKS_KR - ACP - PKS_Docking_Cterm
- mad4 (ACTIVE_1801, QKG20164.1; 285 aa, + strand): metallophosphoesterase
- mad3 (ACTIVE_1802, QKG20165.1; 192 aa, + strand): phosphopantetheinyl transferase. predicted role: biosynthetic, additional; domain order ACPS
- mad2 (ACTIVE_1803, QKG20166.1; 937 aa, - strand): LuxR family ATP-dependent transcriptional regulator. predicted role: regulatory
- mad1 (ACTIVE_1804, QKG20167.1; 130 aa, - strand): SARP family pathway specific transcriptional activator. predicted role: regulatory
- ACTIVE_1805 (QKG20168.1; 299 aa, - strand): alpha/beta hydrolase fold protein. predicted role: biosynthetic, additional; domains PF00561, Abhydrolase_6
- ACTIVE_1806 (QKG20169.1; 451 aa, - strand): amino acid transporter
- ACTIVE_1807 (QKG20170.1; 426 aa, - strand): citrate transporter
- ACTIVE_1808 (QKG20171.1; 409 aa, - strand): sodium/hydrogen exchanger
- ACTIVE_1809 (QKG20172.1; 215 aa, + strand): hypothetical protein
- ACTIVE_1810 (QKG20173.1; 85 aa, - strand): hypothetical protein
- ACTIVE_1811 (QKG20174.1; 150 aa, + strand): hypothetical protein

Assembly line
Module 0 on madAI (PKS modular): ketosynthase - acyltransferase - ACP
Module 1 on madAI (PKS modular): ketosynthase - acyltransferase - dehydratase - ketoreductase - ACP
Module 2 on madAI (PKS modular): ketosynthase - acyltransferase - dehydratase - enoylreductase - ketoreductase - ACP
Module 3 on madAII (PKS modular): ketosynthase - acyltransferase - dehydratase - ketoreductase - ACP
Module 4 on madAII (PKS modular): ketosynthase - acyltransferase - dehydratase - enoylreductase - ketoreductase - ACP
Module 5 on madAIII (PKS modular): ketosynthase - acyltransferase - dehydratase - ketoreductase (stereochemistry B) - ACP
Module 6 on madAIV (PKS modular): ketosynthase - acyltransferase - dehydratase - ketoreductase - ACP
Module 7 on madAIV (PKS modular): ketosynthase - acyltransferase - ketoreductase (stereochemistry B) - ACP
Module 8 on madAV (PKS modular): ketosynthase - acyltransferase - dehydratase - enoylreductase - ketoreductase - ACP
Module 9 on madAV (PKS modular): ketosynthase - acyltransferase - dehydratase - ketoreductase - ACP
Module 10 on madAV (PKS modular): ketosynthase - acyltransferase - dehydratase - ketoreductase - ACP
Module 11 on madAVI (PKS modular): ketosynthase - acyltransferase - dehydratase - enoylreductase - ketoreductase - ACP
Module 12 on madAVI (PKS modular): ketosynthase - acyltransferase - dehydratase - ketoreductase - ACP
Module 13 on madAVI (PKS modular): ketosynthase - acyltransferase - dehydratase - ketoreductase - ACP
Module 14 on madAVII (PKS modular): ketosynthase - acyltransferase - ketoreductase - ACP

References: doi:10.17863/CAM.45762, doi:10.1371/journal.pone.0239054, doi:10.7164/antibiotics.43.259